UGT2B10: pathway-derived functional interactions
Reactome functional interaction network. Organism: Homo sapiens.

- UGT2B10 is acted on by [expression control] HNF4A.